model_cgr1_July2018 (BioModels MODEL2408030004): genome-scale metabolic model of an unnamed organism

The model has 1178 reactions, 914 metabolites and 639 genes. Metabolites by compartment: cytosol 725, extracellular space 189.

Subsystems (reactions, genes):
- Reactions with no subsystem: 780, 533
- Transport reactions: 209, 107
- Exchange and demand reactions: 189, 0

Biomass reaction Biomass_Mcgr1: 0.004309 10-Formyltetrahydrofolate + 0.011698 [2Fe-2S] iron-sulfur cluster + 0.005849 [4Fe-4S] iron-sulfur cluster + 0.60978 L-Alanine + 0.005085 S-Adenosyl-L-methionine + 0.10195 L-Arginine + 0.18343 L-Asparagine + 0.18599 L-Aspartate + 75.8105 ATP + 0.001282 Bis-molybdopterin guanine dinucleotide + 0.008349 Biotin + 0.004952 Calcium + 0.004952 Chloride + 0.00266 Coenzyme A + 2.4e-05 Co2+ + 0.13226 CTP + 0.000674 Cu2+ + 0.08069 L-Cysteine + 0.019 DATP + 0.04 DCTP + 0.04 DGTP + 0.019 DTTP + 0.002592 Flavin adenine dinucleotide oxidized + 0.006388 Fe2+ + 0.007428 Fe3+ + 0.07 GDP-D-mannose + 0.0002 Guanosine 3'-diphosphate 5'-triphosphate + 0.1418 L-Glutamine + 0.25085 L-Glutamate + 0.55317 Glycine + 0.15419 Glycogen + 0.10035 GTP + 71.6244 H2O + 0.07991 L-Histidine + 0.24831 L-Isoleucine + 0.007 Myo-Inositol + 0.18569 Potassium + 0.13981 L-Leucine + 0.010787 Lipoate (protein bound) + 0.0708 L-Lysine + 0.12059 L-Methionine + 0.008253 Magnesium + 0.00446 5,10-Methylenetetrahydrofolate + 0.000658 Mn2+ + 7e-06 Molybdate + 0.00258 Menaquinol 7 + 0.003066 Nicotinamide adenine dinucleotide + 0.002744 Nicotinamide adenine dinucleotide phosphate + 0.012379 Ammonium + 0.000307 Nickel + 0.053 Phosphatidylethanolamine (dihexadecanoyl, n-C16:0) + 0.014 Phosphatidylethanolamine (dihexadec-9enoyl, n-C16:1) + 0.07 Peptidoglycan subunit of Escherichia coli + 0.13521 L-Phenylalanine + 0.003306 Protoheme + 0.0002 Guanosine 3',5'-bis(diphosphate) + 0.37332 L-Proline + 0.008287 Pyridoxal 5'-phosphate + 0.005397 Riboflavin + 0.21339 L-Serine + 0.002236 Siroheme + 0.004126 Sulfate + 0.004581 5,6,7,8-Tetrahydrofolate + 0.00481 Thiamine diphosphate + 0.26691 L-Threonine + 0.087643 Trehalose + 0.03275 L-Tryptophan + 0.06539 L-Tyrosine + 0.083227 UDP-N-acetyl-D-glucosamine + 0.002198 Undecaprenyl diphosphate + 0.07 UDPglucose + 0.16645 UDPgalactose + 0.07 UDP-D-galacto-1,4-furanose + 0.007 UDP-D-glucuronate + 0.17554 UTP + 0.22152 L-Valine + 0.000324 Zinc => 75.7 ADP + 76.5855 H+ + 75.7 Phosphate + 0.63585 Diphosphate + 0.24968 UDP